Reaction: 2 Peptides = General-Protein-Substrates + H2O
Not balanced or not checked.

The same reaction in each source database:
- ModelSEED: H2O + General-Protein-Substrates = 2 Peptides

Names: flavastacin; 3.4.24.76-RXN.c; RXN0-3221.p
EC numbers: 3.4.24.-; 3.4.24.76 (flavastacin)
Source identifiers: ModelSEED rxn18158, ModelSEED rxn26042
MetaNetX MNXR174494
